MNXR162332: Metabolism (Formation/Degradation) of ProCys

Reaction: L-proline + L-cysteine = Prolyl-Cysteine + H2O
Mass and charge balanced.
Compounds:
- L-proline (MNXM114; chebi:60039), C5H9NO2, charge 0, SMILES O=C([O-])[C@@H]1CCC[NH2+]1
- L-cysteine (MNXM738068; chebi:35235), C3H7NO2S, charge 0, SMILES [NH3+][C@@H](CS)C(=O)[O-]
- Prolyl-Cysteine (MNXM744851; biggM:procys), C8H14N2O3S, charge 0, SMILES O=C(N[C@@H](CS)C(=O)O)C1CCCN1
- H2O (WATER; mnx:WATER), H2O, charge 0, SMILES [H]O[H]

The same reaction in each source database:
- BiGG PROCYSr (Metabolism (Formation/Degradation) of ProCys): L-Cysteine + L-Proline = H2O H2O + Prolyl-Cysteine
- VMH PROCYSr: Water + Prolyl-Cysteine => L-cysteine + L-proline
